Chromodomain-helicase-DNA-binding protein 7 (gene CHD7, UniProt Q9P2D1, HMDBP11644, locus 8q12.2); also called CHD-7, ATP-dependent helicase CHD7

Organism: Homo sapiens
EC: 3.6.4.-
Specific function: Probable transcription regulator.

Associated metabolites:
Adenosine triphosphate; Water; ADP; Phosphate

Gene Ontology:
Biological process: inner ear morphogenesis; chromatin modification; adult heart development; adult walking behavior; artery morphogenesis; blood circulation; cognition; cranial nerve development; embryonic hindlimb morphogenesis; female genitalia development; genitalia development; nose development; positive regulation of multicellular organism growth; regulation of growth hormone secretion; semicircular canal morphogenesis; skeletal system development; T cell differentiation; transcription, DNA-dependent; retina development in camera-type eye; face development; heart morphogenesis; central nervous system development; sensory perception of sound; regulation of transcription, DNA-dependent; palate development; in utero embryonic development; limb development
Cellular component: nucleus
Molecular function: ATP binding; chromatin binding; DNA binding; helicase activity